Curated chemical-gene interactions, Comparative Toxicogenomics Database
Organism: Homo sapiens

Interactions in context:
- BCL2 protein results in decreased susceptibility to the compound (PMID 17439414)
- BCL2L1 protein results in decreased susceptibility to the compound (PMID 17439414)

Compound: hydroxycamptothecinum (MeSH C527042)
